S-methyl-thiohydantoin-5-propanoate + H2O = hydantoin-5-propanoate + methanethiol
Rhea reaction RHEA:79219

Left side:
- S-methyl-thiohydantoin-5-propanoate: CHEBI:229685; formula C7H9N2O3S, charge -1; SMILES CSc1nc(CCC(=O)[O-])c(O)[nH]1
- H2O [water]: CHEBI:15377; formula H2O, charge 0; SMILES O
Right side:
- hydantoin-5-propanoate [hydantoin-5-propionate]: CHEBI:133476; formula C6H7N2O4, charge -1; SMILES O=C([O-])CCC1NC(=O)NC1=O
- methanethiol: CHEBI:16007; formula CH4S, charge 0; SMILES CS
Reaction SMILES (left to right): CSC1=NC(CCC(=O)[O-])=C(O)N1.[H]O[H]>>O=C([O-])CCC1NC(=O)NC1=O.CS
Status: approved, chemically balanced.

Enzymes curated in Swiss-Prot (1 proteins, 1 organisms):
- Variovorax sp. (strain JCM 16519 / RA8): RA8CHR_00945, S-methyl thiohydantoin desulfurase (A0A6P2DWR2; physiological direction left-to-right; experimental; PMID:38389448)

Literature: PMID:38389448
